Organism: Pectobacterium atrosepticum (strain SCRI 1043 / ATCC BAA-672) (Erwinia carotovora subsp. atroseptica)

Sub-pathway: precorrin-2 from uroporphyrinogen III
Step 1 of 1: Siroheme synthase 1, gene cysG1 (ECA3544), UniProt Q6D1A4, EC 2.1.1.107, 1.3.1.76, 4.99.1.4
  uroporphyrinogen III + 2 S-adenosyl-L-methionine = precorrin-2 + 2 S-adenosyl-L-homocysteine + H(+) [RHEA:32459]
  precorrin-2 + NAD(+) = sirohydrochlorin + NADH + 2 H(+) [RHEA:15613]
  siroheme + 2 H(+) = sirohydrochlorin + Fe(2+) [RHEA:24360]
  Evidence for the pathway: by sequence model
Step 1 of 1: Siroheme synthase 2, gene cysG2 (ECA4081), UniProt Q6CZS0, EC 2.1.1.107, 1.3.1.76, 4.99.1.4
  uroporphyrinogen III + 2 S-adenosyl-L-methionine = precorrin-2 + 2 S-adenosyl-L-homocysteine + H(+) [RHEA:32459]
  precorrin-2 + NAD(+) = sirohydrochlorin + NADH + 2 H(+) [RHEA:15613]
  siroheme + 2 H(+) = sirohydrochlorin + Fe(2+) [RHEA:24360]
  Evidence for the pathway: by sequence model

Sub-pathway: sirohydrochlorin from precorrin-2
Step 1 of 1: Siroheme synthase 1, gene cysG1 (ECA3544), UniProt Q6D1A4, EC 2.1.1.107, 1.3.1.76, 4.99.1.4
  uroporphyrinogen III + 2 S-adenosyl-L-methionine = precorrin-2 + 2 S-adenosyl-L-homocysteine + H(+) [RHEA:32459]
  precorrin-2 + NAD(+) = sirohydrochlorin + NADH + 2 H(+) [RHEA:15613]
  siroheme + 2 H(+) = sirohydrochlorin + Fe(2+) [RHEA:24360]
  Evidence for the pathway: by sequence model
Step 1 of 1: Siroheme synthase 2, gene cysG2 (ECA4081), UniProt Q6CZS0, EC 2.1.1.107, 1.3.1.76, 4.99.1.4
  uroporphyrinogen III + 2 S-adenosyl-L-methionine = precorrin-2 + 2 S-adenosyl-L-homocysteine + H(+) [RHEA:32459]
  precorrin-2 + NAD(+) = sirohydrochlorin + NADH + 2 H(+) [RHEA:15613]
  siroheme + 2 H(+) = sirohydrochlorin + Fe(2+) [RHEA:24360]
  Function: Multifunctional enzyme that catalyzes the SAM-dependent methylations of uroporphyrinogen III at position C-2 and C-7 to form precorrin-2 via precorrin-1. Then it catalyzes the NAD-dependent ring dehydrogenation of precorrin-2 to yield sirohydrochlorin. Finally, it catalyzes the ferrochelation of sirohydrochlorin to yield siroheme.
  Evidence for the pathway: by sequence model

Sub-pathway: siroheme from sirohydrochlorin
Step 1 of 1: Siroheme synthase 1, gene cysG1 (ECA3544), UniProt Q6D1A4, EC 2.1.1.107, 1.3.1.76, 4.99.1.4
  uroporphyrinogen III + 2 S-adenosyl-L-methionine = precorrin-2 + 2 S-adenosyl-L-homocysteine + H(+) [RHEA:32459]
  precorrin-2 + NAD(+) = sirohydrochlorin + NADH + 2 H(+) [RHEA:15613]
  siroheme + 2 H(+) = sirohydrochlorin + Fe(2+) [RHEA:24360]
  Function: Multifunctional enzyme that catalyzes the SAM-dependent methylations of uroporphyrinogen III at position C-2 and C-7 to form precorrin-2 via precorrin-1. Then it catalyzes the NAD-dependent ring dehydrogenation of precorrin-2 to yield sirohydrochlorin. Finally, it catalyzes the ferrochelation of sirohydrochlorin to yield siroheme.
  Evidence for the pathway: by sequence model
Step 1 of 1: Siroheme synthase 2, gene cysG2 (ECA4081), UniProt Q6CZS0, EC 2.1.1.107, 1.3.1.76, 4.99.1.4
  uroporphyrinogen III + 2 S-adenosyl-L-methionine = precorrin-2 + 2 S-adenosyl-L-homocysteine + H(+) [RHEA:32459]
  precorrin-2 + NAD(+) = sirohydrochlorin + NADH + 2 H(+) [RHEA:15613]
  siroheme + 2 H(+) = sirohydrochlorin + Fe(2+) [RHEA:24360]
  Evidence for the pathway: by sequence model

Pathway: siroheme biosynthesis (porphyrin-containing compound metabolism) in Pectobacterium atrosepticum (strain SCRI 1043 / ATCC BAA-672) (Erwinia carotovora subsp. atroseptica).
